Disulfide bond formation protein B (dsbB, PA0538); also called Disulfide oxidoreductase

Organism: Pseudomonas aeruginosa PAO1
Location: Cell inner membrane; Multi-pass membrane protein
General function: Involved in protein disulfide oxidoreductase activity
Specific function: Required for disulfide bond formation in some periplasmic proteins such as phoA or ompA. Acts by oxidizing the dsbA protein

Reactions:
Protein-Red-Disulfides <=> Protein-Ox-Disulfides
Ubiquinone-8 + periplasmic protein disulfide isomerase I (reduced) => Ubiquinol-8 + periplasmic protein disulfide isomerase I (oxidized)
Menaquinone 8 + periplasmic protein disulfide isomerase I (reduced) => Menaquinol 8 + periplasmic protein disulfide isomerase I (oxidized)
Menaquinone 8 + periplasmic protein disulfide isomerase I (reduced) => Menaquinol 8  + periplasmic protein disulfide isomerase I (oxidized)

Metabolites:
Menaquinol 8; Ubiquinol-8; Ubiquinone-8

Gene Ontology:
Component: cell part; membrane
Function: catalytic activity; disulfide oxidoreductase activity; oxidoreductase activity; oxidoreductase activity, acting on a sulfur group of donors; protein disulfide oxidoreductase activity